MTMR3 (myotubularin related protein 3)
Signalling relations curated in SPIKE. Organism: Homo sapiens.

Downstream: MTMR3 inhibits (-) PI3P by dephosphorylation [Taguchi-Atarashi 2010, PMID 20059746]
Downstream: MTMR3 inhibits (-) PIP3 by dephosphorylation [Taguchi-Atarashi 2010, PMID 20059746]
Interacts with: EXOSC7 (Y2H) [PMID 12419256, 17145710]; EXOSC1 (Y2H) [PMID 12419256, 17145710]; Isolation Membrane [PMID 20059746]; Autophagosome [PMID 20059746]; EXOSC8 (Y2H) [PMID 12419256, 17145710]